Relations of Homo sapiens FBXO9 in Comparative Toxicogenomics Database, through Pathway Commons
Gene-to-gene relations here were derived automatically, often by joining two papers through a shared chemical. They need not mean that one gene acts on the other.

FBXO9 has its expression controlled by NOG [PMID 27188386].
FBXO9 is affected by 1-chloro-2,4-dinitrobenzene [PMID 17374397]; 4-(ethoxymethylene)-2-phenyloxazol-5-one [PMID 17374397]; CGP 52608 [PMID 28238834]; Lactic Acid [PMID 30851411]; N(alpha)-methyl-L-tryptophan [PMID 31054353]; Resveratrol [PMID 23557933]; Vincristine [PMID 23649840]; all-trans-retinoic acid [PMID 21934132, 23724009]; aristolochic acid A [PMID 33212167]; bisphenol A [PMID 22576693, 25181051, 30248606, 34947998]; cisplatin [PMID 21858171]; cobalt dichloride [PMID 19376846]; copper(II) sulfate [PMID 19549813]; crocidolite asbestos [PMID 25351596]; cyclosporin A [PMID 25562108]; dorsomorphin [PMID 27188386]; entinostat [PMID 26272509, 27188386]; ethyl methanesulfonate [PMID 23649840]; eugenol [PMID 17374397]; formaldehyde [PMID 20655997, 23649840]; hydrogen peroxide [PMID 20044591]; isotretinoin [PMID 20436886]; leflunomide [PMID 28988120]; mercury dibromide [PMID 26272509, 27188386]; methylmercury chloride [PMID 28001369].
FBXO9 is affected by nickel sulfate [PMID 18651567]; p-chloromercuribenzoic acid [PMID 26272509, 27188386]; panobinostat [PMID 27188386]; paracetamol [PMID 21420995]; phenobarbital [PMID 19159669]; phenylmercury acetate [PMID 26272509, 27188386]; piroxicam [PMID 21858171]; rotenone [PMID 29955902]; silicon dioxide [PMID 19073995, 22300531, 25351596]; sunitinib [PMID 31533062]; thimerosal [PMID 27188386]; trichostatin A [PMID 24935251]; valproic acid [PMID 19101580, 23179753, 24383497, 26272509, 27188386, 29154799].
FBXO9 is in a complex with RORA.